Relations of Homo sapiens PSD4 in Comparative Toxicogenomics Database, through Pathway Commons
This database curates links between chemicals and genes. Its gene-to-gene pairs are inferred by rule, often only because both genes are linked to the same chemical, so the cited papers may not show a direct effect.

PSD4 has its expression controlled by PPARA [PMID 19710929]; PPARG [PMID 16197558]; TGFB1 [PMID 30165855].
PSD4 has its state changed by SLC10A1 [PMID 27129696, 32209977].
PSD4 is affected by 17beta-estradiol [PMID 30165855]; 2-palmitoylglycerol [PMID 37199045]; CGP 52608 [PMID 28238834]; N(alpha)-methyl-L-tryptophan [PMID 31054353]; aflatoxin B1 [PMID 30157460]; all-trans-retinoic acid [PMID 33167477]; aristolochic acid A [PMID 33212167]; benzo[a]pyrene [PMID 22316170, 27901495]; caffeine [PMID 35688186]; ciglitazone [PMID 16197558]; cyclosporin A [PMID 20106945]; doxorubicin [PMID 29803840]; ethylparaben [PMID 37690743]; fluorescein 5-isothiocyanate; nickel atom [PMID 25583101]; paracetamol [PMID 21420995, 29067470, 33387578]; phenobarbital [PMID 19159669]; pirinixic acid [PMID 19710929]; propanal [PMID 26079696]; quercetin [PMID 21632981]; quercitrin [PMID 25193878]; silicon dioxide [PMID 25895662]; sodium arsenite [PMID 28589171, 34032870]; valproic acid [PMID 29154799].
PSD4 is in a complex with RORA.